One subsystem of iECIAI1_1343, a genome-scale metabolic model of Escherichia coli IAI1: 1 reaction and 2 genes.
The model file names no subsystems; reactions are grouped by the subsystem or pathway that their identifiers have in BiGG, VMH, KEGG or MetaCyc, so a group may be only a fragment of its pathway.

1. 3-oxoacid CoA-transferase (Succinyl-CoA: acetoacetate), EC 2.8.3.5
   Acetoacetate + Succinyl-CoA → Acetoacetyl-CoA + Succinate  (cytosol)
   Genes: scoA or scoB

Genes: scoA, scoB

Subsystem: Central Metabolism